APOB: innate immunity interactions
Curated in InnateDB. Organism: Homo sapiens.

APOB interacts with CTCF (physical association; APOB dna). electrophoretic mobility supershift assay, epithelial cell of lung, lung adenocarcinoma cell line, PMID 20877461
APOB interacts with LGALS9 (physical association). pull down, serum, PMID 18263896
Complex of 103 interactors (physical association). anti bait coimmunoprecipitation, peripheral blood, PMID 22278372
LGALS3 interacts with APOB (physical association). pull down, serum, PMID 18263896